# SAG101, acyl hydrolase (Arabidopsis thaliana)

Lipid-related gene in the LIPID MAPS Proteome Database (LMP009766). Gene ID 831345. UniProt Q4F883, A8MS15.

Synonyms: F2G14.50; F2G14_50; SAG101; senescence-associated gene 101
GO function: hydrolase activity (IEA)
GO process: lipid metabolic process (IEA)
Domains: Alpha/Beta hydrolase fold; Fungal lipase-like domain